Curated chemical-gene interactions, Comparative Toxicogenomics Database
Organism: Xenopus laevis

The compound results in increased activity of protein:
- PPARG (PMID 21561829)

Interactions in context:
- the compound binds to and results in increased activity of ESR1.L protein (PMID 33049310)
- the compound binds to and results in increased activity of ESR2.L protein (PMID 33049310)
- the compound binds to and results in increased activity of THRA.L protein (PMID 33049310)

Compound: mono-(2-ethylhexyl)phthalate (MeSH C016599)
